Pathway figure: Central carbon metabolism and shikimic acid pathways in E
Paper: Metabolic engineering for the production of shikimic acid in an evolved Escherichia coli strain lacking the phosphoenolpyruvate: carbohydrate phosphotransferase system. Adelfo Escalante, et al. Microb Cell Fact. 2010;9:21-21. PMC2873404, F1
Text mining of the figure suggests these Homo sapiens genes: PTS, FLVCR1, WDTC1, RIPK4, GALP, TCFL5

Caption: Central carbon metabolism and shikimic acid pathways in E. coli PB12 strain lacking the PTS. Glucose transport and phosphorylation are performed by GalP and Glk, respectively []. Abbreviations: Glc, glucose; GalP, galactose permease; Glc-6-P, glucose-6-P; Glk, glucokinase; PEP, phosphoenol pyruvate; PYR, pyruvate; Ac-CoA, acetyl coenzyme-A; TCA, tricarboxylic acid cycle; OAA, oxaloacetate; PPP, pentose phosphate pathway; E4P, erythrose-4-P; DAHP, 3-deoxy-D-arabinoheptulosonate-7-P; DHQ, 3-dehydroquinic acid; DHS, 3-dehydroshikimic acid; SA, shikimic acid; S3P, shikimate-3-P; EPSP, 5-enolpyruvylshikimate-3-phosphate; CHA, chorismic acid; QA, quinic acid; PCA, protocatehuic acid; GA, gallic acid. Genes and coded enzymes: tktA, transketolase I;pykF, pyruvate kinase I;pykA, pyruvate kinase II;ppsA, phosphoenolpyruvate synthase; aroF, aroG, aroH, DAHP synthase isoenzymes F, G and H, respectively; aroB, DHQ synthase; aroD, DHQ dehydratase; aroE, shikimate dehydrogenase; aroK, shikimate kinase I; aroL, shikimate kinase II; aroA, EPSP synthase; aroC, chorismate synthase; aroZ, dehydroshikimate dehydratase; pobA, p-hydroxy-benzoate hydroxylase []. Continuous arrows represent unique reactions catalyzed by one or more enzymes; dotted lines or arrows represent two or more enzymatic reactions or incomplete characterized reactions.
